ethene biosynthesis II (microbes)

Source: MetaCyc pathway diagram

Processes:
1. arg + O2 + 2-oxoglutarate => (3S)-3-hydroxy-L-arginine + CO2 + succinate
   catalysed by: Efe
2. (3S)-3-hydroxy-L-arginine => H2O + (S)-1-pyrroline-5-carboxylate + guanidinium + H+
   catalysed by: Efe
3. H2O + (S)-1-pyrroline-5-carboxylate + H+ => L-glutamate-5-semialdehyde
4. NAD+ + L-glutamate-5-semialdehyde + H2O => glu + 2 H+ + NADH
   catalysed by: PutA; 1-pyrroline-5-carboxylate dehydrogenase (inhibited by sodium chloride); Δ1-pyrroline-5-carboxylate dehydrogenase, mitochondrial (inhibited by tris [mitochondrial matrix], iodoacetamide [mitochondrial matrix], 4-aminobutanoate [mitochondrial matrix], NADH [mitochondrial matrix], 3-hydroxybenzaldehyde [mitochondrial matrix], glu [mitochondrial matrix], 4-hydroxybenzaldehyde [mitochondrial matrix]); RocA; Put2 [mitochondrial matrix]; 1-pyrroline-5-carboxylate dehydrogenase [mitochondrion]
5. 2-oxoglutarate + O2 + 2 H+ => ethene + 3 CO2 + H2O
   catalysed by: Efe (needs or is activated by Fe2+) (inhibited by 5,5'-dithio-bis-2-nitrobenzoate, EDTA, tiron)

Identifier: PWY-6853
